# Dnmt1
Organism: Mus musculus
Protein name: DNA (cytosine-5)-methyltransferase 1

Ligands in cell-cell communication lists:
Rb1 (Retinoblastoma-associated protein): listed by Ding 2016